Oxyfluorfen: biotransformation pathway (enviPath, EAWAG-SOIL)

The major radioactive component in the extracts of all three soils was Oxyfluorfen, which decreased from 96-97% AR at Day 0 to 29-34% AR at Day 120. Up to eight minor unknown metabolites were detected, none of which individually exceeded 5% AR. 20-34% AR was incorporated into the humin fraction and humic acids, i.e. into the less mobile organic compounds. The radioactivity associated with the fulvic acids fraction was lower, representing between 5 and 17% AR. Mineralisation to 14CO2 reached a maximum of 18-21% AR on Day 120. Other volatile products were less than 4% AR.